Pathway figure: Endoplasmic reticulum stress targeted therapy for breast cancer
Paper: Endoplasmic reticulum stress targeted therapy for breast cancer. Di Xu, et al. Cell Commun Signal. 2022;20:174. PMC9639265, F1
Text mining of the figure suggests these Homo sapiens genes: XBP1, ATF4, ATF6
Text mining of the figure suggests these Mus musculus genes: Xbp1, Atf4, Atf6

Caption: Overview of the three sensors of UPR. Under normal conditions, the three proteins (IRE1a, PERK, and ATF6) bind to the molecular chaperone protein GRP78. While under stress conditions, GRP78 releases from the three sensors, resulting in their activation. Each activation pathway has a different signal transduction mechanism. IRE1α splices XBP1 mRNA to encode for the transcription factor XBP1s, which promotes the expression of genes involved in the protein folding and erase induce and add in ERAD. PERK undergoes oligomerization and auto-phosphorylation which then promotes the phosphorylation of phosphorylate eIF2a, leading to general translational attenuation while selectively activating ATF4. ATF6 is transported from the endoplasmic reticulum to the Golgi apparatus where it undergoes S1P and S2P protease cleavage, which releases the active form of ATF6
